(9Z)-hexadecenamide + H2O = (9Z)-hexadecenoate + NH4(+)
Rhea reaction RHEA:62980

Participants:
- (9Z)-hexadecenamide [palmitoleamide]: CHEBI:146162; formula C16H31NO, charge 0; SMILES CCCCCC/C=C\CCCCCCCC(N)=O
- H2O [water]: CHEBI:15377; formula H2O, charge 0; SMILES O
- (9Z)-hexadecenoate [palmitoleate]: CHEBI:32372; formula C16H29O2, charge -1; SMILES CCCCCC/C=C\CCCCCCCC(=O)[O-]
- NH4(+) [ammonium]: CHEBI:28938; formula H4N, charge 1; SMILES [NH4+]
Reaction SMILES (left to right): CCCCCC/C=C\CCCCCCCC(N)=O.[H]O[H]>>CCCCCC/C=C\CCCCCCCC(=O)[O-].[H][N+]([H])([H])[H]
Status: approved, chemically balanced.
Specific form of: a fatty acylamide + H2O = a fatty acid + NH4(+) (RHEA:63032)

Literature: PMID:11128635
